Regucalcin (gene RGN, UniProt Q15493, HMDBP07969, locus Xp11.3); also called RC, SMP-30, Senescence marker protein 30, Gluconolactonase, GNL

Organism: Homo sapiens
EC: 3.1.1.17
Location: Cytoplasm
General function: Involved in calcium ion binding
Specific function: Gluconolactonase with low activity towards other sugar lactones, including gulonolactone and galactonolactone. Can also hydrolyze diisopropyl phosphorofluoridate and phenylacetate (in vitro). Calcium-binding protein. Modulates Ca(2+) signaling, and Ca(2+)-dependent cellular processes and enzyme activities (By similarity).
Domains: SGL (PF08450)

Reactions:
Gluconolactone + Water = Gluconic acid (experimental data; R01519)
L-Gulonolactone + Water = Gulonic acid (experimental data; R02933)
epsilon-Caprolactone + Water = 6-Hydroxyhexanoic acid (experimental data; R03751)

Associated metabolites:
Calcium; Gluconolactone; Water; Gluconic acid; L-Gulonolactone; Gulonic acid; epsilon-Caprolactone; 6-Hydroxyhexanoic acid

Pathways:
Ascorbate and aldarate metabolism (map00053); Pentose phosphate pathway (map00030)

Gene Ontology:
Biological process: regulation of calcium-mediated signaling; cellular calcium ion homeostasis; positive regulation of ATPase activity
Cellular component: nucleus; cytoplasm
Function: ion binding; cation binding; metal ion binding; binding; enzyme regulator activity; calcium ion binding
Molecular function: gluconolactonase activity; enzyme regulator activity; calcium ion binding; zinc ion binding

References:
PMID 14702039, PMID 15489334, PMID 15772651, PMID 7548213, PMID 10677570